Fam120b (MGI:MGI:1914794)
GO-CAM causal activity model. Organism: Mus musculus.

Annotated activities:
- Fam120b acts causally upstream of or within fat cell differentiation [PMID 17595322]
- Fam120b acts causally upstream of or within peroxisome proliferator activated receptor signaling pathway [PMID 17595322]
- Fam120b has protein binding; input Pparg [PMID 17595322]
- Fam120b has protein binding; input Rxra [PMID 17595322]
- Fam120b has protein binding; input Esr1 [PMID 17595322]
Other statements:
- Fam120b (located in nucleus) [PMID 17595322]